MNXR169362: reaction in the MetaNetX namespace

Reaction: 2 oxidized [2Fe-2S]-[ferredoxin] + 2-hydroxyspirilloxanthin + H2O = 2 reduced [2Fe-2S]-[ferredoxin] + spirilloxanthin + O2
Not balanced or not checked.

The same reaction in each source database:
- Rhea 49340: spirilloxanthin + 2 reduced [2Fe-2S]-[ferredoxin] + O2 + 2 H(+) = 2-hydroxyspirilloxanthin + 2 oxidized [2Fe-2S]-[ferredoxin] + H2O
